Organism: Homo sapiens
Source: DisGeNet, disease

Members (22):
1. APOA1, APOB, C4A, CAT, CCR1, CXCL8, ERAP1, FAS, HLA-B, ICAM1, IL10, IL12A, IL23R, ITGAL, ITGB2, KLRC4, MEFV, PSORS1C1, SERPINE1, STAT4, TLR4, UBAC2

Category: Behcet Syndrome